EC 2.5.1.102: geranylpyrophosphate--olivetolic acid geranyltransferase

Reaction catalysed:
- olivetolate + (2E)-geranyl diphosphate = cannabigerolate + diphosphate
Comments:
- Part of the cannabinoids biosynthetic pathway of the plant Cannabis sativa.
- The enzyme can also use neryl diphosphate as substrate, forming cannabinerolate.
Class: Transferases (EC 2.-.-.-) > Transferring alkyl or aryl groups, other than methyl groups (EC 2.5.-.-) > Transferring alkyl or aryl groups, other than methyl groups (EC 2.5.1.-)
Rhea reactions: olivetolate + (2E)-geranyl diphosphate = cannabigerolate + diphosphate (RHEA:34127)
Cofactors recorded on its proteins: Mg(2+) (1)
Pathways recorded on its proteins:
- Secondary metabolite biosynthesis; terpenoid biosynthesis (1)

Swiss-Prot proteins (1 in 1 organisms):
- Cannabis sativa (Hemp) (Marijuana): GOT (A0A455ZJC3)
